Pathway figure: Cleavage of PGRP-LC receptor in the Drosophila IMD pathway in response to live bacterial infection in S2 cells
Paper: Cleavage of PGRP-LC receptor in the Drosophila IMD pathway in response to live bacterial infection in S2 cells. Rebecca L Schmidt, et al. Self Nonself. 2011 Jul-Dec;2(3):125-141. PMC3323661, F6
Possible Homo sapiens genes, matched automatically to the figure's text: ADM, YME1L1, DAP, IAPP, DNPEP, SPG7, TLR4, PGLYRP1

Caption: A model summarizing the infection-induced protease-dependent cleavage of innate immunity sensors/receptors in response to pathogenic infection and tissue damage in Drosophila A schematic illustration of the protease-dependent activation of Drosophila IMD and TOLL pathways is shown. It is well established that the TOLL ligand Spätzle is processed by an infection-activated serine protease cascade and that the cleaved Spätzle binds to TOLL and thereby activates the TOLL pathway. The receptor PGRP-LC can be activated by binding to bacterial elicitors (monomeric or polymeric DAP -PGN).,, To complement the well-established mechanism of innate immune activation via microbial pattern recognition (PAMP), we hypothesize that PGRP-LC may also be cleaved by infection-induced proteases released during pathogen-host antagonism. The structural integrity of the sentinel receptor PGRP-LC may constitute a “tissue well-being” signal. The infection-induced protease release may be a “danger/damage” signal that may help the host cells to detect pathogen infection and tissue injury.
